Organism: Homo sapiens

Regulation collected from pathway and interaction resources:
Binding partners, no direction known: DDX49 [HINT, HuRI, IntAct; PMID 33961781, 32296183]

Intercellular roles and location: intracellular

Target: PAGE1
Identifier: O75459
Protein name: P antigen family member 1